# MLKL
Type: protein
Organism: Homo sapiens
Identifier: Q8NB16
Protein name: Mixed lineage kinase domain-like protein

Targets:
- MLKL up-regulates the activity of Necroptosis (phenotype). PMID 24316671
- MLKL destabilizes CNR2 by phosphorylation at Ser352. 10400664; 36448459